A KEGG ortholog group

[Functional classification]
- KEGG Orthology (KO) > Not Included in Pathway or Brite > Unclassified: metabolism > Lipid metabolism

This ortholog is putative acyl-CoA dehydrogenase.
KEGG ortholog K09456
Symbol: aidB

[Genes in model organisms]
- Escherichia coli K-12 MG1655: aidB
- Mycobacterium tuberculosis H37Rv: fadE8
- Pseudomonas aeruginosa PAO1: PA3972

[Cross-references]
- COG: COG1960

[References]
- Landini P et al. Structure and transcriptional regulation of the Escherichia coli adaptive response gene aidB. J Bacteriol 176:6583-9 (1994) PMID:7961409
